Organism: Arabidopsis thaliana
Source: AraCyc PMN 17

Reactions in order:
1. β-carotene => 9-cis-β-carotene (EC 5.2.1.14)
   enzyme: beta-carotene isomerase, encoded by AT1G03055, AT1G64680, AT4G01995
2. 9-cis-β-carotene + dioxygen => 9-cis-10'-apo-β-carotenal + β-ionone (EC 1.13.11.68)
   enzyme: 9-cis-β-carotene 9',10'-cleavage dioxygenase, encoded by CCD7 (AT2G44990); evidence: PMID 22422982, 15268852, 15342640. Note: The CCD7 gene is one of nine Arabidopsis thaliana genes that encode carotenoid dioxygenases. The gene encodes a 9-cis-β-carotene 9',10'-cleavage dioxygenase that cleaves 9-cis-β-carotene between positions 10' and 9', an early reaction in the pathway leading to production of strigolactones [PMID 22422982]. As typical to genes involved in this pathway, mutants in CCD7 display a dramatic increase in lateral branching [PMID 15268852]. In an earlier work the protein was expressed in carotenoid-accumulating strains of Escherichia coli and tested in vitro with several of the most common plant carotenoids. It was reported that the recombinant protein catalyzes the specific 9'-10' cleavage of all-trans-β-carotene, producing all-trans-10'-apo-β-carotenal [PMID 15342640]. However, later work showed that the actual substrate for the enzyme is 9-cis-β-carotene [PMID 22422982]. In that work, all other β-carotene isomers, including all-trans-, 13-cis-, and 15-cis-β-carotene, were not converted. Those results were reproduced using enzymes from Arabidopsis thaliana, Oryza sativa Japonica Group and Pisum sativum [PMID 22422982].
3. 9-cis-10'-apo-β-carotenal + 2 dioxygen => carlactone + (2E,4E,6E)-7-hydroxy-4-methylhepta-2,4,6-trienal (EC 1.13.11.69)
   enzyme: 9-cis-10'-apo-β-carotenal cleavage dioxygenase, encoded by MAX4 (AT4G32810); evidence: PMID 22422982, 15342640. Note: The CCD8 gene is one of nine Arabidopsis thaliana genes that encode carotenoid dioxygenases. The gene encodes a 9-cis-10'-apo-β-carotenal cleavage dioxygenase, an enzyme that catalyzes a complex oxigenation/rearrangement of 9-cis-10'-apo-β-carotenal, generating carlactone, an intermediate leading to production of strigolactones [PMID 22422982]. As typical to genes involved in this pathway, mutants in CCD8 display a dramatic increase in lateral branching [PMID 12815068]. In an earlier work the protein was co-expressed with CCD7 in carotenoid-accumulating strains of Escherichia coli. It was found that the recombinant protein catalyzed the cleavage of all-trans-10'-apo-β-carotenal (produced by CCD7) to 13-apo-β-carotenone and a C9 dialdehyde [PMID 15342640]. However, later work has shown that the in vivo substrate of the enzyme is 9-cis-10'-apo-β-carotenal, and that CCD8 alone is sufficient for conversion of this compound into a strigolactone-like compound [PMID 22422982]. It was also shown that the reaction with 9-cis-10'-apo-β-carotenal is 10-fold faster than that with all-trans-10'-apo-β-carotenal [PMID 22422982].
4. carlactone + dioxygen + an oxidized electron acceptor => carlactone carboxylate + a reduced electron acceptor + H+
   no enzyme is linked to this step in the database
5. carlactone carboxylate + an oxidized electron acceptor + H+ => (+)-5-deoxystrigol + a reduced electron acceptor
   no enzyme is linked to this step in the database

Genes (5): D27, AT1G64680, AT4G01995, CCD7, CCD8

Pathway name: 5-deoxystrigol biosynthesis

Identifier: PWY-7101
Pathway class: Plant Hormone Biosynthesis
Linked pathways: β-carotene -> β-carotene biosynthesis
References: PMID 21119045, 17780042, 15944687, 22422982

Summary:
Supporting evidence for this pathway in Arabidopsis thaliana col: Enzyme(s) that catalyzes one or more of the key reactions in this pathway were predicted in Arabidopsis thaliana col. Summary from MetaCyc: General Background Strigolactones are plant hormones that stimulate the branching and growth of symbiotic arbuscular mycorrhizal fungi, but inhibit plant shoot branching. They promote the probability of establishment of a symbiotic association between the plant and the fungi. The first strigolactone ((+)-strigol) was described from Gossypium hirsutum (cotton) infected by the root parasitic weeds Striga (witchweed) (hence the name). It has been shown that the seeds of the parasites germinated only if they were exposed to stimulant molecules present in the root exudate of the host. Although the nature of strigol was not understood at the time, it was observed that it was active at hormonal levels [PMID 17780042]. Discovery of additional strigolactones from other plants followed, such as sorgolactone from Sorghum bicolor, alectrol from Vigna unguiculata and (+)-orobanchol from Trifolium pratense (red clover). The real purpose of strigolactones, which was understood 40 years after the discovery of strigol, is to promote the formation of symbiotic associations known as arbuscular mycorrhiza, which consist of close interaction between the plants roots and Glomeromycota fungi [PMID 15944706, 16574693]. Arbuscular mycorrhiza, which are found in more than 80% of higher plant species, are one of the most ancient symbioses of land plants. The fungi acquire and deliver nutrients to the plants, which in return provide the fungi with carbohydrates produced by photosynthesis [PMID 15944687]. The lactones induce extensive hyphal branching in germinating spores of the fungi, which increases the chance of contact with the root and subsequently infecting it. The branching phenomenon has been known for more than 30 years before the identity of the chemical signal that promotes it has been traced to strigolactone. Since strigolactones are very labile and active at concentrations as low as picomolar, they are active only in close proximity to potential host roots, ensuring successful interaction between the fungi and the roots. About This Pathway Although the involvement of several dioxygenases in the pathway has been found earlier, full understanding of the earlier steps of the pathway leading to strigolactones biosynthesis was obtained only in 2012 [PMID 22422982]. The first committed step is catalyzed by a β-carotene isomerase, which converts the all-trans version of β-carotene to 9-cis-β-carotene. A dioxygenase, encoded by the CCD7 gene, cleaves this molecule between the 10' and 9' positions, producing 9-cis-10'-apo-β-carotenal (and releasing β-ionone). The key enzyme of the pathway, encoded by the MAX4 gene, catalyzes a complex reaction that involves the incorporation of two oxygen molecules and complete rearrangement, resulting in carlactone, a precursor of strigolactones that already contains some of the important structural features [PMID 22422982]. While the later steps of the pathway are not known yet, it has been proposed that only two additional steps may be necessary to obtain the synthesis of (+)-5-deoxystrigol [PMID 22422982].
